Text mining of the figure suggests these Homo sapiens genes: SHC1, SHC2, SHC3, SHC4, MAP2K7, MAP2K1, MAP2K2, EPHB2, MAPK1, MAPK3, MTOR, RPTOR, IARS1, IRS1, IRS2, IRS4, PIK3CA, PIK3CB, PIK3CD, PIK3CG, PIK3R3, PIK3R4, PIK3R5, PIK3R6, PIK3R1, PIK3R2, AKT1, AKT2, AKT3

Caption: A brief scheme of the insulin signaling pathway under physiological conditions. After insulin binds to its own receptor, several pathways are activated/inactivated, resulting in an anabolic state of insulin. The autophosphorylation of insulin receptor tyrosine kinase is followed by tyrosine phosphorylation of insulin receptor substrate. The phosphatidylinositol-3-kinase/serine/threonine-specific protein kinase B (AKT) signaling pathway promotes glucose uptake and glycogen and lipid synthesis while inhibiting hepatic gluconeogenesis and lipolysis. Moreover, AKT kinases activate mechanistic target of rapamycin complex 1, which promotes de novo synthesis of proteins and lipids. An additional insulin signaling pathway via Src homology 2 domain-containing transforming proteins and the mitogen-activated protein kinase/extracellular signal-related kinase pathway promotes cell proliferation and protein synthesis. Dotted lines represent inhibition, and solid lines represent stimulation/activation. IRS: Insulin receptor substrate; SHC: Src homology 2 domain-containing transforming proteins; MEK: Mitogen-activated protein kinase; ERK: Extracellular signal-related kinase; PI3K: Phosphatidylinositol-3-kinase; AKT: Serine/threonine-specific protein kinase B; mTORC: Mechanistic target of rapamycin complex.
Paper: Role of insulin and insulin resistance in androgen excess disorders. Kursad Unluhizarci, et al. World J Diabetes. 2021 May 15;12(5):616-629. PMC8107978, F1
Pathway figure: Insulin and insulin resistance in androgen excess disorders
